Organism: Mus musculus
Assembly: Heterotetramer

Components:
- Nr1i2 (Nuclear receptor subfamily 1 group I member 2, UniProt O54915), 2 copies
- Rxra (Retinoic acid receptor RXR-alpha, UniProt P28700), 2 copies

Evidence: biological system reconstruction evidence based on orthology evidence used in manual assertion (ECO:0005544)
References: PMID 23602807

Complex: RXRalpha-PXR nuclear receptor complex
Complex Portal accession: CPX-505
Also called: apo-PXR/RXRalpha complex; PXR-PXRalpha complex; NR1I2-NR2B1 complex; NR1I2-RXRA nuclear receptor complex; RXRA-PRX retinoic acid receptor complex

Member of the nuclear receptor (NR) family of ligand-regulated transcription factor complexes controlling the expression of numerous genes with a role in metabolism. The pregnane X receptor (Nr1i2/Pxr) is a central xenobiotic sensor that detects potentially toxic chemicals and regulates the expression of genes central to their breakdown and removal. Nr1i2 binds as a heterodimer with the 9-cis retinoic acid receptor (Rxra) to xenobiotic response elements in cytochrome P450 3A (CYP3A) gene promoters and is activated by the spectrum of chemicals that are known to induce CYP3A gene expression. Like other NRs, Rxra and Nr1i2 contain DNA-binding and ligand-binding domain (DBD, LBD). Upon ligand binding, corepressors dissociate from Rxra and transcriptional coactivators, such as Ncoa1 (P70365), are recruited leading to transcriptional activation.

Properties: All Rxra heterodimers cooperatively bind response elements composed of two hexameric half-sites arranged in a direct repeat configuration with characteristic inter-half-site spacings of 1-5 base-pairs (known as DR1-DR5, respectively), giving the complex specificity for a 12-mer motif. DR motifs are asymmetric and can be read in one direction only. Rxra and partner NR first dimerize, then bind to the DNA which involves polar functional groups in the minor grooves of DNA, as well as a well-ordered hydration spine associating with the DNA structure. A minor groove compression at the protein-protein junction is also electrostatically favorable. Nr1i2-Rxra unusually forms a symmetric heterotetramer composed of two Nr1i2 and two Rxra LBD monomers. The two Nr1i2 monomers form a homodimer with a unique curved pocket and two Rxra monomers bind to Nr1i2, one per monomer. Unusually for class II nuclear receptors, RXRA also forms transcriptionally active homodimers (CPX-672) although their physiological significance is not clear.

Gene Ontology: transcription regulator complex (GO:0005667); RNA polymerase II regulatory region sequence-specific DNA binding (GO:0000977); positive regulation of transcription from RNA polymerase II promoter (GO:0045944); nuclear receptor activity (GO:0004879)